Relations of Homo sapiens CBR4 in HumanCyc, through Pathway Commons
The pairs below are inferred automatically from reactions and complexes. Any citations are for those, not for the pair itself.

CBR4 changes the state of NDUFAB1 [PMID 25203508].
CBR4 is in a complex with HSD17B8 [PMID 14681455, 19571038, 25203508].